apratastat
Type: synthetic organic

Targets:
1. ADAM17 [ADAM17] (inhibitor, inhibition; pIC50 7.7; human; PMID 16426848)
2. MMP1 [MMP1] (inhibitor, inhibition; pIC50 7.5; human; PMID 16426848)
3. MMP13 [MMP13] (inhibitor, inhibition; pIC50 8.1; human; PMID 16426848)